# Apricot kernel (JP19)
KEGG drug D06708

## Properties
  Source: Prunus armeniaca
  Component: Mandelonitrile, Amygdalin, Emulsin, Oleic acid, Palmitic acid, Triglyceride, Glycolipid, Phospholipid

## Efficacy
  Antitussive

## Classification
  Therapeutic category of drugs in Japan > 5  Crude drugs and Chinese medicine formulations > 51  Crude drugs > 510  Crude drugs > 5100  Crude drugs
  Classification of Japanese OTC drugs > Agents for integumentary system > 57 Analgesic, antipruritic, astringent, and anti-inflammatory remedies (incl. gel patches)
  Risk category of Japanese OTC drugs > Second-class OTC drugs > Crude drugs > Apricot kernel
  Risk category of Japanese OTC drugs > Third-class OTC drugs > Crude drugs > Apricot kernel
  Traditional Chinese Medicine in Japan > Crude drugs > Drugs for dampness > Cough suppressants and expectorants
  Crude drugs > Dicot plants: rosids > Rosaceae (rose family)
  Drugs listed in the Japanese Pharmacopoeia > Crude drugs

## Comment
  Rosaceae (rose family) Prunus armeniaca seed
  Major component: Amygdalin
  Therapeutic category: 5100
  Product: D06708<JP>

## Cross-references
  PubChem: 47208359
